XPO4: innate immunity interactions
Curated in InnateDB. Organism: Homo sapiens.

ELAVL1 interacts with XPO4 (physical association; XPO4 rna). anti bait coimmunoprecipitation, epithelial cell, cervical cancer cell line, PMID 19322201